Calmodulin-like protein 3 (gene CALML3, UniProt P27482, HMDBP01881, locus 10pter-p13); also called CLP, CaM-like protein, Calmodulin-related protein NB-1

Organism: Homo sapiens
General function: Involved in calcium ion binding
Specific function: May be similar to that of authentic calmodulin and may actually compete with calmodulin by binding, with different affinities, to cellular substrates
Domains: efhand (PF00036)

Associated metabolites:
Calcium

Gene Ontology:
Function: cation binding; calcium ion binding; binding; metal ion binding; ion binding

References:
PMID 14702039, PMID 15489334, PMID 15164054, PMID 2217169, PMID 3181418, PMID 1334432, PMID 12067719